PPP1R8: innate immunity interactions
Curated in InnateDB. Organism: Homo sapiens.

APP physically associates with PPP1R8 (physical association). protein array, PMID 21832049